A KEGG ortholog group

Reactions catalysed:
Selenite + H2O + Ferricytochrome c <=> Selenate + Ferrocytochrome c (R07229)

Pathways:
Selenocompound metabolism (map00450)

Functional classification:
KEGG Orthology (KO) > Brite Hierarchies > Protein families: signaling and cellular processes > Transporters
Enzymes > 1. Oxidoreductases > 1.97  Other oxidoreductases > 1.97.1  Sole sub-subclass for oxidoreductases that do not belong in the other subclasses > 1.97.1.1  chlorate reductase
Enzymes > 1. Oxidoreductases > 1.97  Other oxidoreductases > 1.97.1  Sole sub-subclass for oxidoreductases that do not belong in the other subclasses > 1.97.1.9  selenate reductase (cytochrome c)
Transporters > Other transporters > Transmembrane electron carriers

The ortholog described above: selenate/chlorate reductase subunit beta
KEGG ortholog K17051
Symbol: serB, clrB
EC: 1.97.1.9, 1.97.1.1

Cross-references:
COG: COG1140
GO: 0033797 0047143
TC: 5.A.3.8.1 5.A.3.8.2

References:
Schroder I et al. Purification and characterization of the selenate reductase from Thauera selenatis. J Biol Chem 272:23765-8 (1997) PMID:9295321
Thorell HD et al. A gene cluster for chlorate metabolism in Ideonella dechloratans. Appl Environ Microbiol 69:5585-92 (2003) doi:10.1128/AEM.69.9.5585-5592.2003
